MNXR193315: enoyl-[acyl-carrier-protein] reductase (NADPH, Si-specific)

Reaction: a (2E)-13-methyltetradec-2-enoyl-[acp] + H(+) + NADPH = a 13-methyltetradecanoyl-[acp] + NADP(+)
Mass and charge balanced.
Compounds:
- a (2E)-13-methyltetradec-2-enoyl-[acp] (MNXM1133791; metacycM:13-Methyltetradec-2-enoyl-ACPs), C29H51N3O9PS*2, charge -1, SMILES [*]N[C@@H](COP(=O)([O-])OCC(C)(C)[C@@H](O)C(=O)NCCC(=O)NCCSC(=O)/C=C/CCCCCCCCCC(C)C)C([*])=O
- H(+) (MNXM1; mnx:PROTON), H, charge 1, SMILES [H+]
- NADPH (MNXM738702; chebi:57783), C21H26N7O17P3, charge -4, SMILES NC(=O)C1=CN([C@@H]2O[C@H](COP(=O)([O-])OP(=O)([O-])OC[C@H]3O[C@@H](N4C=NC5=C4N=CN=C5N)[C@H](OP(=O)([O-])[O-])[C@@H]3O)[C@@H](O)[C@H]2O)C=CC1
- a 13-methyltetradecanoyl-[acp] (MNXM1133792; metacycM:13-methyltetradecanoyl-ACPs), C29H53N3O9PS*2, charge -1, SMILES [*]N[C@@H](COP(=O)([O-])OCC(C)(C)[C@@H](O)C(=O)NCCC(=O)NCCSC(=O)CCCCCCCCCCCC(C)C)C([*])=O
- NADP(+) (MNXM5; chebi:58349), C21H25N7O17P3, charge -3, SMILES NC(=O)C1=CC=C[N+]([C@@H]2O[C@H](COP(=O)([O-])OP(=O)([O-])OC[C@H]3O[C@@H](N4C=NC5=C4N=CN=C5N)[C@H](OP(=O)([O-])[O-])[C@@H]3O)[C@@H](O)[C@H]2O)=C1
EC numbers: 1.3.1.10 (enoyl-[acyl-carrier-protein] reductase (NADPH, Si-specific)); 1.3.1.104 (enoyl-[acyl-carrier-protein] reductase); 1.3.1.39 (enoyl-[acyl-carrier-protein] reductase (NADPH, Re-specific))

The same reaction in each source database:
- MetaCyc RXN-21668: a 13-methyltetradecanoyl-[acp] + NADP+ <= a (2E)-13-methyltetradec-2-enoyl-[acp] + NADPH + H+
